Class I PI3K signaling events mediated by Akt
Source: NCI Pathway Interaction Database, through Pathway Commons. Organism: Homo sapiens.
Pathway Commons derived these pairs by rule from the database's reactions. Any PMIDs belong to those reactions, and may not test the pair.

Binary relations derived from the pathway's reactions:
- AKT1 changes the state of AKT2 [PMID 11231573, 16982699]; BAD [PMID 9346240, 9381178, 9580112, 9636168, 9651683, 10082559 and 121 more]; BCL2L1 [PMID 9346240, 9381178, 9580112, 10082559, 10201527, 19121340]; CASP9 [PMID 9812896, 16985072, 18840507, 21655183, 25063029, 25094029 and 1 more]; CHUK [PMID 10485710, 12048203, 15483224, 15538382, 18515365, 18794113 and 6 more]; FOXO1 [PMID 10102273, 10358075, 10358076, 11030146, 11237865, 11311120 and 96 more]; FOXO3 [PMID 10102273, 10358075, 10910908, 10995739, 11154281, 11875118 and 90 more]; FOXO4 [PMID 10102273, 10217147, 10358075, 11313479, 11896584, 12857750 and 26 more]; GSK3B [PMID 7980435, 8524413, 8985174, 9478990, 9582355, 9712142 and 361 more].
- HSP90AA1 changes the state of AKT1 [PMID 1374684, 1381348, 2466336, 2833705, 7543144, 7624799 and 121 more].
- MTOR changes the state of AKT1 [PMID 8978681, 9228007, 9445477, 9690513, 9722592, 10377409 and 1279 more].
- PDPK1 changes the state of AKT1 [PMID 7637810, 8524413, 8617294, 8978681, 9065430, 9094314 and 1405 more]; AKT2 [PMID 7637810, 8524413, 8978681, 9065430, 9094314, 9109420 and 33 more]; AKT3 [PMID 7637810, 9512493, 9736715, 10208883, 11406365, 12167717 and 22 more].
- PRKACA changes the state of BAD [PMID 10230394, 10558990, 10611223, 10926925, 10949026, 10976111 and 136 more]; BCL2L1 [PMID 10949026]; YWHAZ [PMID 10949026, 11956222, 12042314, 12861023, 16376338, 18559254 and 6 more].
- RICTOR changes the state of AKT1 [PMID 9736715, 10570282, 10574698, 10949937, 11136732, 11313365 and 28 more].
- SRC changes the state of AKT1 [PMID 1374684, 1381348, 1652056, 2466336, 2833705, 7543144 and 192 more]; AKT2 [PMID 1374684, 1381348, 1652056, 2466336, 2833705, 7543144 and 152 more]; AKT3 [PMID 1374684, 1381348, 1652056, 2466336, 2833705, 7543144 and 147 more].
- TBC1D4 changes the state of SLC2A4 [PMID 9267469, 9819385, 10394363, 10869347, 11001060, 11102509 and 7 more].
- AKT1 controls phosphorylation of BAD [PMID 9346240, 9381178, 9580112, 9636168, 9651683, 10082559 and 118 more]; CASP9 [PMID 9812896, 18840507, 25063029, 34705620]; CDKN1A [PMID 10753973, 11231573, 11463845, 11756412, 11779850, 12244303 and 15 more]; CDKN1B [PMID 10831586, 11231573, 11726503, 11889117, 12042314, 12093740 and 67 more]; CHUK [PMID 10485710, 12048203, 15483224, 15538382, 18515365, 18794113 and 5 more]; FOXO1 [PMID 10102273, 10358075, 10358076, 11030146, 11237865, 11311120 and 94 more]; FOXO3 [PMID 10102273, 10358075, 10910908, 10995739, 11154281, 11875118 and 88 more]; FOXO4 [PMID 10102273, 10217147, 10358075, 11313479, 11896584, 12857750 and 25 more]; GSK3A [PMID 8524413, 9478990, 10385529, 10716737, 11035810, 11085518 and 99 more]; GSK3B [PMID 7980435, 8524413, 8985174, 9478990, 9582355, 9712142 and 357 more].
- AKT2 controls phosphorylation of TBC1D4 [PMID 12637568, 15919790, 17369524].
- HSP90AA1 controls phosphorylation of AKT1 [PMID 9094314, 9637919, 10376602, 11425855, 17407381, 18024423].
- Each of MAPKAP1, MLST8 controls phosphorylation of AKT1 [PMID 10570282, 11136732, 12167717, 12682230, 12750173, 15262962 and 17 more].
- MTOR controls phosphorylation of AKT1 [PMID 8978681, 9228007, 9445477, 9690513, 9722592, 10377409 and 1277 more].
- PDPK1 controls phosphorylation of AKT1 [PMID 7637810, 8524413, 8617294, 8978681, 9065430, 9094314 and 1399 more]; AKT2 [PMID 8524413, 8978681, 9065430, 9094314, 9109420, 9228007 and 27 more]; AKT3 [PMID 9512493, 10208883, 11406365, 12169433, 15456405, 15734146 and 16 more].
- PRKACA controls phosphorylation of BAD [PMID 10230394, 10558990, 10611223, 10926925, 10949026, 10976111 and 136 more].
- RICTOR controls phosphorylation of AKT1 [PMID 9736715, 10570282, 10574698, 10949937, 11136732, 11313365 and 27 more].
- SRC controls phosphorylation of AKT1 [PMID 9094314, 9637919, 10376602, 11029403, 11044445, 11425855 and 9 more].
- TBC1D4 controls transport of SLC2A4 [PMID 12637568, 15254270, 16213228, 16880201, 17059388].
- Found in complexes with one another: CDKN1B, KPNA1.
- Found in complexes with one another: CDKN1B, SFN.
- Found in complexes with one another: CDKN1B, YWHAB.
- Found in complexes with one another: CDKN1B, YWHAE.
- Found in complexes with one another: CDKN1B, YWHAG.
- Found in complexes with one another: CDKN1B, YWHAH.
- Found in complexes with one another: CDKN1B, YWHAQ.
- Found in complexes with one another: CDKN1B, YWHAZ.
- Found in complexes with one another: FOXO1, SFN.
- Found in complexes with one another: FOXO1, YWHAB.
- Found in complexes with one another: FOXO1, YWHAE.
- Found in complexes with one another: FOXO1, YWHAG.
- Found in complexes with one another: FOXO1, YWHAH.
- Found in complexes with one another: FOXO1, YWHAQ.
- Found in complexes with one another: FOXO1, YWHAZ.
- Found in complexes with one another: FOXO3, SFN.
- Found in complexes with one another: FOXO3, YWHAB.
- Found in complexes with one another: FOXO3, YWHAE.
- Found in complexes with one another: FOXO3, YWHAG.
- Found in complexes with one another: FOXO3, YWHAH.
- Found in complexes with one another: FOXO3, YWHAQ.
- Found in complexes with one another: FOXO3, YWHAZ [PMID 10102273, 11864996, 14681455, 21621563].
- Found in complexes with one another: FOXO4, SFN.
- Found in complexes with one another: FOXO4, YWHAB.
- Found in complexes with one another: FOXO4, YWHAE.
- Found in complexes with one another: FOXO4, YWHAG.
- Found in complexes with one another: FOXO4, YWHAH.
- Found in complexes with one another: FOXO4, YWHAQ.
- Found in complexes with one another: FOXO4, YWHAZ.
- Found in complexes with one another: BAD, BCL2L1, YWHAZ [PMID 14634621, 14681455, 17604717].
- Found in complexes with one another: MAPKAP1, MLST8, MTOR, RICTOR [PMID 12718876, 14681455, 15268862, 15467718, 15718470, 17041623 and 15 more].
- Found in complexes with one another: AKT1, MAP3K5.
- Found in complexes with one another: AKT1, RAF1.
- Found in complexes with one another: HSP90AA1, PDPK1, SRC.
- Found in complexes with one another: AKT2, CDKN1A.

Genes (34): AKT1, AKT2, AKT3, BAD, BCL2L1, CASP9, CDKN1A, CDKN1B, CHUK, FOXO1, FOXO3, FOXO4, GSK3A, GSK3B, HSP90AA1, KPNA1, MAP3K5, MAPKAP1, MLST8, MTOR, PDPK1, PRKACA, RAF1, RICTOR, SFN, SLC2A4, SRC, TBC1D4, YWHAB, YWHAE, YWHAG, YWHAH, YWHAQ, YWHAZ